Increased LCN2/iron complex  binds to SLC22A17 receptor in neuron leads to Increased intracelluar Iron accumulation
Key event relationship 2939, AOP-Wiki
Upstream event: Increased LCN2/iron complex  binds to SLC22A17 receptor in neuron
Downstream event: Increased intracelluar Iron accumulation

Part of:
- Increased LCN2/iron complex leading to neurological disorders (AOP 498)